11β-hydroxylase inhibition
Key event 1796, AOP-Wiki

Level of organisation: Molecular
Downstream events: Cortisol and 11β-(OH) testosterone decreased

Part of:
- Inhibition of 11β-hydroxylase leading to decresed population trajectory (AOP 349, as molecular initiating event)